valacyclovir + H2O = acyclovir + L-valine + H(+)
Rhea reaction RHEA:83871

Left side:
- valacyclovir [valacyclovir(1+)]: CHEBI:233453; formula C13H21N6O4, charge 1; SMILES CC(C)[C@H]([NH3+])C(=O)OCCOCn1cnc2c(=O)[nH]c(N)nc21
- H2O [water]: CHEBI:15377; formula H2O, charge 0; SMILES O
Right side:
- acyclovir: CHEBI:2453; formula C8H11N5O3, charge 0; SMILES Nc1nc2c(ncn2COCCO)c(=O)[nH]1
- L-valine [L-valine zwitterion]: CHEBI:57762; formula C5H11NO2, charge 0; SMILES CC(C)[C@H]([NH3+])C(=O)[O-]
- H(+) [hydron]: CHEBI:15378; formula H, charge 1; SMILES [H+]
Reaction SMILES (left to right): CC(C)[C@H]([NH3+])C(=O)OCCOCN1/C=N\C2=C1N=C(N)NC2=O.[H]O[H]>>NC1=NC2=C(/N=C\N2COCCO)C(=O)N1.CC(C)[C@H]([NH3+])C(=O)[O-].[H+]
Status: approved, chemically balanced.
Cross-references: Reactome R-HSA-6784959.2

Enzymes curated in Swiss-Prot (5 proteins, 3 organisms):
- Homo sapiens (Human): RBBP9, Serine hydrolase RBBP9 (O75884; physiological direction left-to-right; experimental; PMID:32196348); BPHL, Serine hydrolase BPHL (Q86WA6; physiological direction left-to-right; experimental; PMID:12732646, PMID:15832508, PMID:18256025, PMID:32196348)
- Mus musculus (Mouse): Rbbp9, Serine hydrolase RBBP9 (O88851; physiological direction left-to-right; by similarity); Bphl, Serine hydrolase BPHL (Q8R164; physiological direction left-to-right; by similarity)
- Rattus norvegicus (Rat): Rbbp9, Serine hydrolase RBBP9 (O88350; physiological direction left-to-right; by similarity)

Literature: PMID:32196348, PMID:25333274
